Automatic matches of the figure's words to Homo sapiens gene names (unchecked): RHO, SPNS2, TRAF2
Automatic matches of the figure's words to Mus musculus gene names (unchecked): Rho, Spns2, Traf2

Caption: S1P metabolic pathway.
Paper: S1P Signaling Pathways in Pathogenesis of Type 2 Diabetes. Qiong He, et al. J Diabetes Res. 2021;2021:1341750. PMC8571914, F2
Pathway figure: S1P Signaling Pathways in Pathogenesis of Type 2 Diabetes
